MGLL (Homo sapiens): relations recorded in Comparative Toxicogenomics Database
This database curates links between chemicals and genes. Its gene-to-gene pairs are inferred by rule, often only because both genes are linked to the same chemical, so the cited papers may not show a direct effect.

MGLL has its expression controlled by NOG [PMID 27188386]; TGFB1 [PMID 30165855].
MGLL is affected by 17beta-estradiol [PMID 30165855]; 2,2',4,4'-Tetrabromodiphenyl ether [PMID 23146750, 31675489]; 2,4,6-tribromophenol [PMID 31675489]; 2,4-dibromophenyl 2,4,6-tribromophenyl ether [PMID 31675489]; 2-palmitoylglycerol [PMID 37199045]; 3,3',5,5'-tetrabromobisphenol A [PMID 31675489]; 4,4'-sulfonyldiphenol [PMID 34186270]; Bisphenol B [PMID 34186270]; Enterolactone [PMID 19167446]; Resveratrol [PMID 19167446]; S-(1,2-dichlorovinyl)-L-cysteine [PMID 35811015]; aflatoxin B1 [PMID 21641981, 30157460]; all-trans-retinoic acid [PMID 23724009, 33167477]; aristolochic acid A [PMID 33212167]; benzo[a]pyrene [PMID 20064835, 23735875, 27901495, 32234424]; benzo[a]pyrene diol epoxide I [PMID 19150397]; bis(2-ethylhexyl) phthalate [PMID 31163220]; bisphenol A [PMID 31601247, 31675489, 33802611, 34186270]; bisphenol F [PMID 34186270]; cadmium atom [PMID 24376830]; calcitriol [PMID 21592394]; cannabidiol [PMID 27918106]; carbamazepine [PMID 25979313]; cisplatin [PMID 27594783]; cobalt dichloride [PMID 19320972, 24386269].
MGLL is affected by copper(II) sulfate [PMID 12860252]; coumestrol [PMID 19167446]; cyclosporin A [PMID 20106945]; decabromodiphenyl ether [PMID 31675489]; dexamethasone [PMID 25047013]; diallyl trisulfide [PMID 34995734]; dorsomorphin [PMID 27188386]; doxorubicin [PMID 29803840]; ethyl methanesulfonate [PMID 23649840]; folic acid [PMID 17320366]; formaldehyde [PMID 23649840, 28937961]; ivermectin [PMID 32959892]; lipopolysaccharide [PMID 35811015]; methyl methanesulfonate [PMID 23649840]; mono(2-ethylhexyl) phthalate [PMID 36695872]; nickel sulfate [PMID 16780908]; niclosamide [PMID 36318118]; paracetamol [PMID 21420995]; phenylmercury acetate [PMID 26272509, 27188386]; sodium arsenite [PMID 28589171, 29361514, 34032870]; sulforaphane [PMID 31838189]; sunitinib [PMID 31533062]; temozolomide [PMID 31758290]; tert-butyl hydroperoxide [PMID 15336504]; testosterone [PMID 21592394].
MGLL is affected by triadimefon [PMID 26705709]; valproic acid [PMID 29154799, 29501571].